HP (Homo sapiens): relations recorded in Comparative Toxicogenomics Database
This database curates links between chemicals and genes. Its gene-to-gene pairs are inferred by rule, often only because both genes are linked to the same chemical, so the cited papers may not show a direct effect.

HP has its expression controlled by IL1B; INS [PMID 28628672].
HP has its state changed by ABCB1 [PMID 23896426, 25728017]; ABCG2 [PMID 23896426, 37660740]; AGL [PMID 24700805, 24802182]; AHR [PMID 8738555, 24802182]; ALAD [PMID 16341691, 19515364, 20510440, 23896426, 30025905, 30081045]; ALDH2 [PMID 23896426, 28212632]; ATOX1 [PMID 23896426, 32278528]; ATP7A [PMID 11350187, 14985339, 15467011, 15923132, 21336677, 23345593 and 5 more]; ATP7B [PMID 16549536, 23896426, 24368744, 24522273, 32278528]; BACH1 [PMID 23896426, 36096218]; CA1 [PMID 23720494, 23896426]; CLDN3 [PMID 23053666, 23896426]; CLDN4 [PMID 23053666, 23896426]; DEK [PMID 24802182, 28558019]; EGF [PMID 1502195, 23896426]; ESR1 [PMID 23896426, 24802182, 31520823, 31689473]; FAM66C [PMID 24802182, 34418280]; FGF21 [PMID 15902306, 24802182]; G3BP1 [PMID 24802182, 35945655]; GCLC [PMID 23896426]; GCLM [PMID 23896426, 25728017]; GSTT1 [PMID 23896426, 25728017]; HECTD4 [PMID 23896426, 28212632]; HNF1B [PMID 24802182, 32623698]; HSPA1B [PMID 16513158, 23896426].
HP has its state changed by IFNA1 [PMID 16005709, 23896426]; IFNA13 [PMID 16005709, 23896426]; IFNG [PMID 19306086, 23896426]; IGF1 [PMID 24802182, 29330302]; IL1A [PMID 1502195, 9278552, 23896426]; IL1B [PMID 1502195, 23896426]; IL6 [PMID 16513158, 20471814, 21333594, 23896426]; INS [PMID 3511099, 7956951, 8725009, 8895337, 9589670, 11162573 and 20 more]; KCND2 [PMID 24802182, 34418280]; LEP [PMID 10965932, 23896426]; LPL [PMID 20628023, 24802182]; MCOLN1 [PMID 20864526, 23896426]; MIR182 [PMID 22045813, 23896426]; MIR183 [PMID 22045813, 23896426]; MIR23B [PMID 24802182, 34418280]; MIR96 [PMID 22045813, 23896426]; MT1A [PMID 22995156, 23896426]; MT2A [PMID 20303360, 21328412, 22005883, 23896426]; MTHFR [PMID 23896426, 24583748]; MYL2 [PMID 23896426, 28212632]; NAT2 [PMID 24802182]; NBDY [PMID 23720494, 23896426]; NGB [PMID 19154338, 23896426]; NR0B2 [PMID 22062806, 24802182]; NR1I2 [PMID 24204015, 24802182, 26616219].
HP has its state changed by NUPR1 [PMID 16822955, 24802182]; PKM [PMID 22574221, 24802182]; PON2 [PMID 16185677, 24802182]; PPARA [PMID 20404010, 24802182]; PPARG [PMID 24802182, 32623698]; PPCDC [PMID 23720494, 23896426]; PSEN1 [PMID 21239495, 23896426]; RBP4 [PMID 24802182, 31228551]; RETN [PMID 14671216, 24802182]; RNASEL [PMID 24651439, 24802182]; SCO1 [PMID 21563821, 23896426]; SCO2 [PMID 21563821, 23345593, 23896426]; SELENBP1 [PMID 23720494, 23896426]; SGK2 [PMID 24204015, 24802182]; SLC11A2 [PMID 12388109, 19306086, 22562489, 23896426, 25483413, 28904291]; SLC2A1 [PMID 21265952, 23615963, 24802182]; SLC30A1 [PMID 18615482, 23896426]; SLC30A2 [PMID 17065149, 17126599, 17349999, 19494234, 19496757, 23896426]; SLC30A3 [PMID 17349999, 23896426]; SLC30A5 [PMID 17234632, 23896426]; SLC30A8 [PMID 16984975, 23896426]; SLC31A1 [PMID 23896426, 25594011, 32278528]; SLC31A2 [PMID 23896426, 24522273]; SLC39A1 [PMID 11301334, 12888280, 14525987, 15322118, 17126599, 23896426 and 1 more]; SLC39A14 [PMID 23896426, 28904291].
HP has its state changed by SLC39A4 [PMID 12801924, 14709598, 15322118, 17126599, 17202136, 23896426]; SLC39A6 [PMID 12839489, 17126599, 18272141, 23896426]; SLC39A8 [PMID 18390834, 22345571, 23896426, 26102734, 34822840]; SLC47A1 [PMID 23896426, 27871888]; SLC47A2 [PMID 23896426, 27871888]; SLC4A7 [PMID 17687451, 23896426]; SLC5A1 [PMID 23927891, 24802182]; SLC8A1 [PMID 10329968, 23896426]; SMIM1 [PMID 23720494, 23896426]; STIM1 [PMID 23896426, 24953315]; TNF [PMID 7532385, 7956951, 16513158, 19306086, 20943792, 22345571 and 2 more]; TRPC1 [PMID 23896426, 24953315]; TRPM7 [PMID 23896426, 30770447, 32080757]; TRPV5 [PMID 23896426, 23968883]; TRPV6 [PMID 21146870, 23896426, 23968883]; VDR [PMID 19515364, 20692022, 23433214, 23896426]; YWHAZ [PMID 24802182, 35945655].
HP is affected by (R,R,R)-alpha-tocopherol [PMID 19769483]; 17beta-estradiol [PMID 20660070]; 3-isobutyl-1-methyl-7H-xanthine [PMID 28628672]; 4,4'-sulfonyldiphenol [PMID 28628672]; Bisphenol B [PMID 34186270]; CGP 52608 [PMID 28238834]; Copper; D-penicillamine [PMID 241598]; Delta(9)-tetrahydrocannabinol [PMID 29691375]; Glucose [PMID 24802182]; L-ascorbic acid [PMID 19769483]; O-methyleugenol [PMID 32234424]; Zinc deficiency; aflatoxin B1 [PMID 21641981, 27153756]; alclofenac [PMID 241598]; all-trans-retinoic acid [PMID 33167477]; benzo[a]pyrene [PMID 16488489, 19737606, 23735875, 32234424, 32417428]; beta-naphthoflavone [PMID 19737606]; bisphenol A [PMID 17989879, 25181051, 26364221, 28628672, 30245210, 30248606 and 2 more]; bisphenol F [PMID 28628672, 34186270]; cadmium atom; calcitriol [PMID 27107558]; copper(II) sulfate [PMID 19549813]; crocidolite asbestos [PMID 24160326]; cyclosporin A [PMID 20106945, 21632981, 25562108, 27989131].
HP is affected by dexamethasone [PMID 19853017, 22733784, 25047013, 28628672]; dicrotophos [PMID 28302478]; hydrogen peroxide [PMID 26339600]; indometacin [PMID 28628672]; lariciresinol [PMID 27417256]; lead(0) [PMID 22923205]; menadione [PMID 20044591]; methimazole [PMID 20144635]; nickel atom [PMID 24768652, 25583101]; paracetamol [PMID 26690555]; perfluorooctane-1-sulfonic acid [PMID 33772556]; perfluorooctanoic acid [PMID 33772556]; progesterone [PMID 20660070]; quercetin [PMID 21632981]; silicon dioxide [PMID 23806026, 25895662]; sulforaphane [PMID 26833863]; urethane [PMID 28818685]; valproic acid [PMID 29154799].
HP is in a complex with RORA.